enabled by RPN11 Scer
GO-CAM causal activity model. Organism: Saccharomyces cerevisiae S288C.
Gene products: RPN11

Activities:
1. metal-dependent deubiquitinase activity, enabled by RPN11 [PMID 12183636]
Other statements:
- RPN11
- metal-dependent deubiquitinase activity